Sirt3 (MGI:MGI:1927665)
Organism: Mus musculus
Type: Gene Ontology causal activity model

Annotated activities:
- Sirt3 has histone H3K14 deacetylase activity, NAD-dependent [direct assay: PMID 19241369]
- Sirt3 acts causally upstream of or within protein deacetylation [direct assay, mutant phenotype: PMID 19241369, PMID 23576753]
- Sirt3 acts causally upstream of or within negative regulation of peptidyl-lysine acetylation [mutant phenotype: PMID 17923681]
- Sirt3 has not histone H3K14 deacetylase activity, NAD-dependent [direct assay: PMID 11056054]
Other statements:
- Sirt3 (located in cytoplasm) [direct assay: PMID 11056054]
- Sirt3 (located in membrane) [direct assay: PMID 11056054]
- Sirt3 (located in mitochondrial matrix) [direct assay: PMID 17923681]
- Sirt3 (located in mitochondrion) [direct assay: PMID 19241369]
- Sirt3 (located in mitochondrion) [high throughput direct assay: PMID 18614015]